Possible Homo sapiens genes, matched automatically to the figure's text: ACAT2, ACLY, MVD, FDPS, LOX

Caption: Changes in metabolism in Prx1-Cre; PORlox/lox limb bud cells and levels of cholesterol. (A) Cholesterol biosynthesis pathway (see also Table S2 in the supplemental material). Upregulated enzymes in CKO forelimb buds are shown (red). Note that Cyp51 as a POR-dependent enzyme is nonfunctional despite being upregulated. (B) POR deficiency on a cellular level based on microarray results. Colors: cholesterol metabolic pathway, red; cholesterol, red hexagons; cholesterol transport, yellow; retinoic acid metabolic pathway, green; transcription factors, blue. (C) Cholesterol quantification in E13.5 limb buds. CKO forelimbs show reduced cholesterol levels compared to controls Values were calculated per limb bud and represent the mean of three embryos. (D) Rescue experiment. To try and rescue the phenotype, dams were given a diet enriched with 2% cholesterol. Embryos were prepared at E14.5 and stained for cartilage. Splaying between digits 3 and 4 was reduced (compare to Fig. ).
Paper: Cholesterol Metabolism: the Main Pathway Acting Downstream of Cytochrome P450 Oxidoreductase in Skeletal Development of the Limb  . Katy Schmidt, et al. Mol Cell Biol. 2009 May;29(10):2716-2729. PMC2682028, F9
Pathway figure: Changes in metabolism in Prx1-Cre; PORlox/lox limb bud cells and levels of cholesterol
